Del133-p53beta-RHOB complex
Homo sapiens, CORUM

delta133p53ß inhibits RhoB tumor suppressor activity, thereby protecting tumor cells from RhoB-induced apoptosis (PMID:28212429). Del133-p53beta is a splice variant of TP53.

Functions: negative regulation of apoptotic process
Purification: coimmunoprecipitation
Reference: PMID 28212429

Subunits (2):
- RHOB (ras homolog family member B): Rho-related GTP-binding protein RhoB
- TP53 (tumor protein p53): Cellular tumor antigen p53
